Methadone
Rattus norvegicus, Comparative Toxicogenomics Database, MeSH D008691

Methadone results in increased secretion of protein:
- Ccl2, Ccl3, Cx3cl1, Cxcl1, Il10, Il1b, Il6, Tnf (PMID 20178837)

Methadone results in increased expression of protein:
- Il1a, Il1b, Il6, Tlr4, Tnf (PMID 20178837)
- Abcb1b (PMID 19840843)

Methadone binds to protein:
- Oprd1, Oprk1, Oprm1 (PMID 7562497)

Methadone results in increased expression of mRNA:
- Il6, Tlr4 (PMID 20178837)

Methadone affects the activity of protein:
- Abcb1b (PMID 19840843)

Methadone affects the susceptibility to protein:
- Tlr4 (PMID 20178837)

Interactions in context:
- Methadone affects the reaction [Cocaine affects the expression of DRD2 mRNA] (PMID 18990547)
- Methadone affects the reaction [Cocaine affects the expression of HCRT mRNA] (PMID 18990547)
- [Methadone binds to OPRD1 protein] which results in decreased uptake of Norepinephrine (PMID 7562497)
- [Methadone binds to OPRD1 protein] which results in decreased uptake of Serotonin (PMID 7562497)
- [Methadone binds to OPRK1 protein] which results in decreased uptake of Norepinephrine (PMID 7562497)
- [Methadone binds to OPRK1 protein] which results in decreased uptake of Serotonin (PMID 7562497)
- [Methadone binds to OPRM1 protein] which results in decreased uptake of Norepinephrine (PMID 7562497)
- [Methadone binds to OPRM1 protein] which results in decreased uptake of Serotonin (PMID 7562497)

Effects on cell and tissue processes:
- Methadone affects cellular respiration, in Liver, Mitochondria (PMID 20691259)
- Methadone results in decreased chemical synaptic transmission, in Ganglia, Sympathetic (PMID 6122334)
- Nalorphine inhibits the reaction [Methadone results in decreased chemical synaptic transmission], in Ganglia, Sympathetic (PMID 6122334)
- Naloxone inhibits the reaction [Methadone results in decreased chemical synaptic transmission], in Ganglia, Sympathetic (PMID 6122334)
